Relations of Homo sapiens RP1L1 in Comparative Toxicogenomics Database, through Pathway Commons
Gene-to-gene relations here were derived automatically, often by joining two papers through a shared chemical. They need not mean that one gene acts on the other.

RP1L1 is affected by 2,2',4,4'-Tetrabromodiphenyl ether [PMID 31675489]; 2,4,6-tribromophenol [PMID 31675489]; 2,4-dibromophenyl 2,4,6-tribromophenyl ether [PMID 31675489]; 3,3',5,5'-tetrabromobisphenol A [PMID 31675489]; Aflatoxin B2 alpha [PMID 30157460]; CGP 52608 [PMID 28238834]; Licochalcone B [PMID 33647349]; Resveratrol [PMID 23557933]; aflatoxin B1 [PMID 30157460]; benzo[a]pyrene [PMID 27901495]; bisphenol A [PMID 31675489]; clothianidin [PMID 31626844]; decabromodiphenyl ether [PMID 31675489]; valproic acid [PMID 29154799].
RP1L1 is in a complex with RORA.